Pentose and glucuronate interconversion in Cutibacterium acnes (strain DSM 16379 / KPA171202) (Propionibacterium acnes)

Class: Carbohydrate metabolism

Member: Uronate isomerase, gene uxaC (PPA2329), UniProt Q6A5D0, EC 5.3.1.12
  D-glucuronate = D-fructuronate [RHEA:13049]
  aldehydo-D-galacturonate = keto-D-tagaturonate [RHEA:27702]
  Evidence for the pathway: by sequence model
Member: Mannonate dehydratase, gene uxuA (PPA2327), UniProt Q6A5D2, EC 4.2.1.8
  D-mannonate = 2-dehydro-3-deoxy-D-gluconate + H2O [RHEA:20097]
  Cofactors: Fe(2+), Mn(2+)
  Evidence for the pathway: by sequence model
